Regulon: Lp_2742 regulon
Organism: Lactobacillus salivarius subsp. salivarius UCC118
Source: RegPrecise 3
Regulator type: Transcription factor
Size: 3 genes in 1 operons
Method: comparative genomics reconstruction; positions are relative to the first gene's start codon
Biological process: Multidrug efflux; Multidrug resistance
Regulator family: GntR/Others
Regulator locus tag: LSL_1617
Regulog: Lp_2742 - Lactobacillaceae

Regulated operons:
- lp_2742-lp_2743-lp_2744. Site: TTAGTTACATAAGTAATTAA at -52 (score 6.8). Genes: lp_2742 (LSL_1617): Transcriptional regulator, GntR family; lp_2743 (LSL_1616): ABC-type multidrug transport system, ATPase component; lp_2744 (LSL_1615): ABC-type multidrug transport system, permease component.
